MNXR197076: RXN-7483.c

Reaction: 2 H(+) (MNXM1) + 2,3',4,6-tetrahydroxybenzophenone (MNXM3153) + O2 (MNXM735438) + NADPH (MNXM738702) = NADP(+) (MNXM5) + gentisein (MNXM9537) + 2 H2O (WATER)
Mass and charge balanced.

The same reaction in each source database:
- ModelSEED rxn24299 (RXN-7483.c): NADPH + O2 + 2 H+ + 2,3',4,6-Tetrahydroxybenzophenone = 2 H2O + NADP + Gentisein
